L-arginine biosynthesis in Caulobacter sp. (strain K31)

Class: Amino-acid biosynthesis

Sub-pathway: L-arginine from L-ornithine and carbamoyl phosphate
Step 2 of 3: Argininosuccinate synthase, gene argG (Caul_4763), UniProt B0T3Z9, EC 6.3.4.5
  L-citrulline + L-aspartate + ATP = 2-(N(omega)-L-arginino)succinate + AMP + diphosphate + H(+) [RHEA:10932]
  Location: Cytoplasm
  Evidence for the pathway: by sequence model
Step 3 of 3: Argininosuccinate lyase, gene argH (Caul_3211), UniProt B0T2T7, EC 4.3.2.1
  2-(N(omega)-L-arginino)succinate = fumarate + L-arginine [RHEA:24020]
  Location: Cytoplasm
  Evidence for the pathway: by sequence model

Sub-pathway: N(2)-acetyl-L-ornithine from L-glutamate
Step 2 of 4: Acetylglutamate kinase, gene argB (Caul_4558), UniProt B0T130, EC 2.7.2.8
  N-acetyl-L-glutamate + ATP = N-acetyl-L-glutamyl 5-phosphate + ADP [RHEA:14629]
  Location: Cytoplasm
  Function: Catalyzes the ATP-dependent phosphorylation of N-acetyl-L-glutamate.
  Evidence for the pathway: by sequence model
